Organism: Saccharomyces cerevisiae S288C
Source: YeastPathways SGD 22.5

Reaction steps:
1. ATP + dCMP => ADP + dCDP (EC 2.7.4.25, 2.7.4.14, 2.7.4.13)
   no enzyme is linked to this step in the database
2. CDP + a reduced thioredoxin => dCDP + an oxidized thioredoxin + H2O (EC 1.17.4.1)
   enzyme: CDP reductase, encoded by RNR2 (YJL026W) + RNR4 (YGR180C) + RNR1 (YER070W); evidence: experimental, PMID 10716984
3. dCDP + ATP => dCTP + ADP (EC 2.7.4.6)
   enzyme: dCDP kinase, encoded by YNK1 (YKL067W); Km dCDP 500 µM; evidence: experimental, PMID 1659321
   follows step 1
4. H+ + H2O + dCTP => ammonium + dUTP (EC 3.5.4.13)
   no enzyme is linked to this step in the database
5. ATP + dUMP => ADP + dUDP (EC 2.7.4.13)
6. UDP + a reduced thioredoxin => dUDP + an oxidized thioredoxin + H2O (EC 1.17.4.1)
   enzyme: UDP reductase, encoded by RNR2 (YJL026W) + RNR4 (YGR180C) + RNR1 (YER070W); evidence: experimental, PMID 10716984
7. dUDP + ATP => dUTP + ADP (EC 2.7.4.6)
   enzyme: dUDP kinase, encoded by YNK1 (YKL067W); Km dUDP 530 µM; evidence: experimental, PMID 1659321
   follows step 5
8. H2O + dUTP => H+ + dUMP + diphosphate (EC 3.6.1.23, 3.6.1.9)
   enzyme: dUTP pyrophosphatase, encoded by DUT1 (YBR252W)
   enzyme: dUTP diphosphatase, encoded by NPP2 (YEL016C), NPP1 (YCR026C)
   follows step 4
9. a 5,10-methylenetetrahydrofolate + dUMP => dTMP + a 7,8-dihydrofolate (EC 2.1.1.45)
   enzyme: thymidylate synthase, encoded by CDC21 (YOR074C)
10. dTMP + ATP => dTDP + ADP (EC 2.7.4.12, 2.7.4.13, 2.7.4.9)
   enzyme: thymidylate kinase, encoded by CDC8 (YJR057W); evidence: experimental, PMID 6088527
11. dTDP + ATP => dTTP + ADP (EC 2.7.4.6)
   enzyme: dTDP kinase, encoded by YNK1 (YKL067W); Km dTDP 170 µM; evidence: experimental, PMID 1659321

Genes (13): RNR2, RNR4, RNR1, YNK1, DUT1, NPP2, NPP1, CDC21, CDC8, RNR3, TRX1, TRX2, TRX3

The pathway described above is: de novo biosynthesis of pyrimidine deoxyribonucleotides

Identifier: YEAST-DE-NOVO-PYRMID-DNT
Synonyms: deoxypyrimidine nucleotide/nucleoside metabolism
Pathway class: Nucleoside and Nucleotide Biosynthesis
References: PMID 12472466, 1659321, 6094555

Summary:
Deoxyribonucleoside triphosphates (dNTPs) are the monomeric building blocks of DNA. In all cellular organisms, synthesis of the four canonical dNTPs (dATP, dGTP, dCTP, dTTP) required for DNA replication and repair involves the action of ribonucleotide reductase, which converts ribonucleotides to their corresponding deoxy- forms by substituting their 2-hydroxyl group with a hydrogen atom. S. cerevisiae contains a class Ia RNR that is composed of two large and two small subunits. RNR2 and RNR4 encode the small subunits, while the large subunits are encoded by either RNR1 (major isoform) or RNR3 (minor isoform). Budding yeast RNR accepts ribonucleoside diphosphates (e.g. ADP, UDP) as substrate and converts them to their corresponding deoxy- forms (e.g. dADP, dUDP). These dNDPs can then be phosphorylated by NDP kinase (Ynk1p) to yield dNTPs. In contrast to the class I RNRs in yeast and other eukaryotes, class II and class III RNRs found in archaea and many bacteria can produce dNTPs directly by using NTPs as substrates.

In S. cerevisiae, the only dNDP that cannot be synthesized directly by RNR is dTDP. Synthesis of thymine-containing nucleotides requires dUMP, which can be formed via the removal of pyrophosphate from dUTP by dUTP pyrophosphatase (Dut1p). dTMP is synthesized from dUMP when the latter molecule receives a methyl group from 5,10-methylene-tetrahydrofolate via thymidylate synthase (Cdc21p). The subsequent phosphorylation of dTMP by thymidylate kinase (Cdc8p) yields dTDP, which can be phosphorylated once more by Ynk1p to yield the end product dTTP.

References: [PMID 16756507][PMID 9759483][PMID 1659321][PMID 8223452][PMID 6287238][PMID 6088527]
